BRAF (B-Raf proto-oncogene, serine/threonine kinase)
Homo sapiens, PhosphoSitePlus kinase-substrate dataset

Notation: residue and position, then seven residues on each side, with modifiable residues in lower case

Substrates (9):
- SLC9A1 (solute carrier family 9 member A1): T653 LRsYNRHtLVADPyE in NEXCaM_BD (in vivo and in vitro)
- MAP2K1 (mitogen-activated protein kinase kinase 1): S222 LIDsMANsFVGtRSY in Pkinase (in vivo and in vitro); S218 VsGQLIDsMANsFVG in Pkinase (in vivo and in vitro)
- EEF1A1 (eukaryotic translation elongation factor 1 alpha 1): T88 EtSkyyVtIIDAPGH in GTP_EFTU (in vitro); S21 GHVDSGkstttGHLI in GTP_EFTU (in vitro)
- BAD (BCL2 associated agonist of cell death): S99 PFrGrsRsAPPNLWA in Bcl-2_BAD (in vivo and in vitro); S75 EIRsRHssyPAGtED in Bcl-2_BAD (in vivo and in vitro); S118 GRELRRMsDEFVDsF in Bcl-2_BAD (in vivo and in vitro); S134 KGLPRPKsAGtAtQM in Bcl-2_BAD (in vivo and in vitro)
- MAP2K2 (mitogen-activated protein kinase kinase 2): S222 VsGQLIDsMANsFVG in Pkinase (in vitro); S226 LIDsMANsFVGtRSY in Pkinase (in vitro)
- NANOG (Nanog homeobox): S68 LIQDsPDsStsPKGK (in vivo and in vitro)
- TTK (TTK protein kinase): S281 VPVNLLNsPDCDVkt (in vivo); S436 VFSVskQsPPIsTSk (in vivo)
- BRAF (B-Raf proto-oncogene, serine/threonine kinase): S465 tVGQRIGsGsFGtVY in PK_Tyr_Ser-Thr (in vitro); S614 SHQFEQLsGSILWMA in PK_Tyr_Ser-Thr (in vivo); S467 GQRIGsGsFGtVYkG in PK_Tyr_Ser-Thr (in vitro); T373 APNVHINtIEPVNID (in vitro)
- EEF1A2 (eukaryotic translation elongation factor 1 alpha 2): S21 GHVDSGkstttGHLI in GTP_EFTU (in vitro)
